ATXN1
Organism: Homo sapiens

Complexes listed under this subunit:
ATXN1 x4 [PDB; PDB:4aqp, PDB:4apt, PDB:1oa8]